Fzd5 (MGI:MGI:108571)
GO-CAM causal activity model. Organism: Mus musculus.

Annotated activities:
- Fzd5 has Wnt-protein binding; input Wnt3a [PMID 18606138]
- Fzd5 acts causally upstream of or within regulation of chorionic trophoblast cell proliferation [PMID 23610556]
- Fzd5 acts causally upstream of or within branching involved in labyrinthine layer morphogenesis [PMID 23610556]
- Fzd5 acts causally upstream of or within apoptotic process involved in morphogenesis [PMID 18791178]
- Fzd5 acts causally upstream of or within positive regulation of transcription by RNA polymerase II (input Gcm1) [PMID 23610556]
- Fzd5 acts causally upstream of or within regulation of bicellular tight junction assembly [PMID 23610556]
- Fzd5 acts in canonical Wnt signaling pathway [PMID 11265645]
- Fzd5 acts causally upstream of or within angiogenesis [PMID 11092808]
- Fzd5 acts causally upstream of or within cell maturation (occurs in small intestine crypt of lieberkuhn; results in maturation of paneth cell) [PMID 15778706]
- Fzd5 acts causally upstream of or within post-embryonic camera-type eye development [PMID 18791178]
- Fzd5 acts causally upstream of or within embryonic camera-type eye development [PMID 18791178]
- Fzd5 acts causally upstream of or within labyrinthine layer blood vessel development (results in development of extraembryonic vascular system) [PMID 11092808]
- Fzd5 acts causally upstream of or within negative regulation of cell population proliferation [PMID 18791178]
- Fzd5 acts causally upstream of or within syncytiotrophoblast cell differentiation involved in labyrinthine layer development [PMID 23610556]
- Fzd5 acts causally upstream of or within chorionic trophoblast cell differentiation (occurs in chorionic plate) [PMID 23610556]
- Fzd5 acts causally upstream of or within T cell differentiation in thymus [PMID 11265645]
- Fzd5 acts in canonical Wnt signaling pathway (occurs in trophoblast cell; occurs in chondrocranium cartilage condensation) [PMID 23610556]
- Fzd5 acts causally upstream of or within Wnt signaling pathway [PMID 11092808]
- Fzd5 acts causally upstream of or within positive regulation of JUN kinase activity [PMID 15195140]
- Fzd5 acts causally upstream of or within vasculature development (results in development of choroidal vasculature) [PMID 18791178]
- Fzd5 has protein binding; input Cthrc1 [PMID 18606138]
Other statements:
- Fzd5 (located in bicellular tight junction (part of chondrocranium cartilage condensation)) [PMID 23610556]